CEMIP (Homo sapiens): relations recorded in Comparative Toxicogenomics Database
This database curates links between chemicals and genes. Its gene-to-gene pairs are inferred by rule, often only because both genes are linked to the same chemical, so the cited papers may not show a direct effect.

CEMIP has its expression controlled by EGF [PMID 24758408]; INS [PMID 28628672]; SOX2.
CEMIP is affected by 17beta-estradiol [PMID 21795739, 24758408, 31614463]; 2,2',4,4',5,5'-hexachlorobiphenyl [PMID 23146750]; 2,2',4,4'-Tetrabromodiphenyl ether [PMID 19095052, 23146750]; 2,3,7,8-tetrachlorodibenzodioxine [PMID 20106945, 21632981, 26238291, 29704546, 30398377]; 3-isobutyl-1-methyl-7H-xanthine [PMID 28628672]; Archazolid B [PMID 25218289]; Arsenic [PMID 32525701]; Copper [PMID 20971185, 24690739]; Lactic Acid [PMID 30851411]; N(alpha)-methyl-L-tryptophan [PMID 31054353]; O-methyleugenol [PMID 32234424]; Resveratrol [PMID 23557933]; S-(1,2-dichlorovinyl)-L-cysteine [PMID 35811015]; Silver [PMID 26014281, 27131904]; aflatoxin B1 [PMID 27153756, 32234424]; aristolochic acid A [PMID 33212167]; benzo[a]pyrene [PMID 20064835, 21632981, 26238291, 27901495]; benzo[a]pyrene diol epoxide I [PMID 26238291]; benzo[e]pyrene [PMID 30157460]; bisphenol A [PMID 28628672, 31601247]; butanal [PMID 26079696]; calcitriol [PMID 16002434, 26485663]; cisplatin [PMID 19561079]; clothianidin [PMID 31626844]; cyclosporin A [PMID 25562108].
CEMIP is affected by cytarabine [PMID 21198554]; dexamethasone [PMID 25047013, 28628672]; dicrotophos [PMID 28302478]; disulfiram [PMID 24690739]; doxorubicin [PMID 29803840]; fulvestrant [PMID 31601247]; heptanal [PMID 25014914]; hydroquinone [PMID 31256213]; indometacin [PMID 28628672]; leflunomide [PMID 28988120]; lipopolysaccharide [PMID 35811015]; methapyrilene [PMID 30157460]; methylisothiazolinone [PMID 31629900]; nickel atom [PMID 25583101]; octanal [PMID 25014914]; paracetamol [PMID 22230336, 29067470, 32479839]; pentanal [PMID 25014914, 26079696]; poly(ethylene glycol) [PMID 24888373]; progesterone [PMID 21795739]; propanal [PMID 25014914, 26079696]; quercetin [PMID 21632981]; silicon dioxide [PMID 25895662]; sodium arsenite [PMID 25493608, 29361514, 34032870]; temozolomide [PMID 31758290]; triclosan [PMID 29596926, 30510588].
CEMIP is affected by tris(2-butoxyethyl) phosphate [PMID 29024780].